Sites within the early steps of the insulin signaling pathway affected by OGT and O-GlcNAcylation
Regulation of Insulin Receptor Substrate 1 (IRS-1)/AKT Kinase-mediated Insulin Signaling by O-Linked β-N-Acetylglucosamine in 3T3-L1 Adipocytes. Stephen A. Whelan, et al. J Biol Chem. 2010 Feb 19;285(8):5204-5211. PMC2820748, F6

Sites within the early steps of the insulin signaling pathway affected by OGT and O-GlcNAcylation. Upon insulin treatment of 3T3-L1 adipocytes, OGT is recruited to the insulin receptor (IR), tyrosine-phosphorylated, and catalytically activated () (1). OGT in turn modifies proteins, such as transcription factors (Sp1 and STAT3) (2) and kinases (PDK1), as well as a potential host of other unknown proteins (3). Acute insulin stimulation induces OGT interaction with at least PDK1 in the insulin signaling pathway and an increase in O-GlcNAc modification (4). Elevation of O-GlcNAc induced by PUGNAc inhibits OGT interaction with PDK1. Wortmannin (5) is a general inhibitor of PI3K, which blocks downstream AKT activation (6). During normal insulin-stimulated insulin receptor/AKT signaling, the insulin receptor becomes activated and phosphorylates the IRS-1 and IRS-2 YXXM motifs (Y608XXM and Y628XXM), which recruit and activate PI3K p85, resulting in downstream activation of PDK1, which in turn phosphorylates AKT (Thr308), resulting in GLUT-4 glucose uptake (7). Elevations in O-GlcNAc specifically induced by the O-GlcNAcase inhibitor PUGNAc result in O-GlcNAc modification of IRS-1 and decreased phosphorylation of Y608XXM (8), decreased PI3K p85 interaction with IRS-1, and downstream reduced phosphorylation of Thr308 of AKT, resulting in reduced GLUT-4 glucose uptake. IRS-1, IRS-2, and PDK1 were all excellent substrates for OGT in vitro (9). O-GlcNAc modification of PDK1 may play a role in reduced AKT activation.

Candidate Homo sapiens genes, from OCR of the figure and alias matching: STAT3, OGT, SP1, PDK1
Candidate Mus musculus genes, from OCR of the figure and alias matching: Stat3, Ogt, Sp1, Pdk1
